Compound: Acyl-carrier protein
KEGG compound C00229
Also called: ACP; [Acyl-carrier protein]; Holo-[acyl-carrier protein]

Properties:
- Formula: HSR

Reactions:
- ATP + Long-chain fatty acid + Acyl-carrier protein <=> AMP + Diphosphate + Long-chain acyl-[acyl-carrier protein] (R01406, EC 6.2.1.20)
- Acyl-carrier protein + H2O <=> Pantetheine 4'-phosphate + Apo-[acyl-carrier protein] (R01623, EC 3.1.4.14)
- Acetyl-CoA + Acyl-carrier protein <=> CoA + Acetyl-[acyl-carrier protein] (R01624, EC 2.3.1.38, 2.3.1.85)
- CoA + Apo-[acyl-carrier protein] <=> Adenosine 3',5'-bisphosphate + Acyl-carrier protein (R01625, EC 2.7.8.7, 2.7.8.-)
- Malonyl-CoA + Acyl-carrier protein <=> CoA + Malonyl-[acyl-carrier protein] (R01626, EC 2.3.1.39, 2.3.1.85)
- Hexadecanoyl-[acp] + H2O <=> Acyl-carrier protein + Hexadecanoic acid (R01706, EC 2.3.1.85, 3.1.2.14)
- Acyl-[acyl-carrier protein] + Malonyl-[acyl-carrier protein] <=> 3-Oxoacyl-[acyl-carrier protein] + CO2 + Acyl-carrier protein (R02768, EC 2.3.1.179, 2.3.1.41)
- Oleoyl-[acyl-carrier protein] + H2O <=> Acyl-carrier protein + (9Z)-Octadecenoic acid (R02814, EC 3.1.2.14)
- Dodecanoyl-[acyl-carrier protein] + H2O <=> Acyl-carrier protein + Dodecanoic acid (R04014, EC 3.1.2.14, 3.1.2.21)
- Acetyl-[acyl-carrier protein] + Malonyl-[acyl-carrier protein] <=> Acetoacetyl-[acp] + CO2 + Acyl-carrier protein (R04355, EC 2.3.1.179, 2.3.1.41)
- Acyl-[acyl-carrier protein] + 2-Acyl-3-O-(beta-D-galactosyl)-sn-glycerol <=> Acyl-carrier protein + 1,2-Diacyl-3-beta-D-galactosyl-sn-glycerol (R04473, EC 2.3.1.141)
- UDP-3-O-(3-hydroxytetradecanoyl)-D-glucosamine + (3R)-3-Hydroxytetradecanoyl-[acyl-carrier protein] <=> UDP-2,3-bis(3-hydroxytetradecanoyl)glucosamine + Acyl-carrier protein (R04550, EC 2.3.1.191)
- (3R)-3-Hydroxytetradecanoyl-[acyl-carrier protein] + UDP-N-acetyl-alpha-D-glucosamine <=> Acyl-carrier protein + UDP-3-O-(3-hydroxytetradecanoyl)-N-acetylglucosamine (R04567, EC 2.3.1.129)
- Dodecanoyl-[acyl-carrier protein] + Malonyl-[acyl-carrier protein] <=> 3-Oxotetradecanoyl-[acp] + CO2 + Acyl-carrier protein (R04726, EC 2.3.1.179, 2.3.1.41)
- Acyl-[acyl-carrier protein] + 2-Acyl-sn-glycero-3-phosphoethanolamine <=> Acyl-carrier protein + Phosphatidylethanolamine (R04864, EC 2.3.1.40)
- Butyryl-[acp] + Malonyl-[acyl-carrier protein] <=> 3-Oxohexanoyl-[acp] + CO2 + Acyl-carrier protein (R04952, EC 2.3.1.179, 2.3.1.41)
- Hexanoyl-[acp] + Malonyl-[acyl-carrier protein] <=> 3-Oxooctanoyl-[acp] + CO2 + Acyl-carrier protein (R04957, EC 2.3.1.179, 2.3.1.41)
- Octanoyl-[acp] + Malonyl-[acyl-carrier protein] <=> 3-Oxodecanoyl-[acp] + CO2 + Acyl-carrier protein (R04960, EC 2.3.1.179, 2.3.1.41)
- Decanoyl-[acp] + Malonyl-[acyl-carrier protein] <=> 3-Oxododecanoyl-[acp] + CO2 + Acyl-carrier protein (R04963, EC 2.3.1.179, 2.3.1.41)
- Tetradecanoyl-[acp] + Malonyl-[acyl-carrier protein] <=> 3-Oxohexadecanoyl-[acp] + CO2 + Acyl-carrier protein (R04968, EC 2.3.1.179, 2.3.1.41)
- Tetradecanoyl-[acp] + Lauroyl-KDO2-lipid IV(A) <=> KDO2-lipid A + Acyl-carrier protein (R05075, EC 2.3.1.243)
- Dodecanoyl-[acyl-carrier protein] + KDO2-lipid IVA <=> Lauroyl-KDO2-lipid IV(A) + Acyl-carrier protein (R05146, EC 2.3.1.241)
- Acyl-CoA + n Methylmalonyl-CoA + 2n NADPH + 2n H+ + Acyl-carrier protein <=> Multi-methyl-branched acyl-[acp] + (n+1) CoA + n CO2 + 2n NADP+ + n H2O (R05189, EC 2.3.1.111, 2.3.1.252)
- Acetyl-CoA + 7 Malonyl-CoA + Acyl-carrier protein <=> 3,5,7,9,11,13,15-Heptaoxo-hexadecanoyl-[acp] + 7 CO2 + 7 CoA (R06635, EC 2.3.1.-)
- Butanoyl-CoA + 7 Malonyl-CoA + Acyl-carrier protein <=> 3,5,7,9,11,13,15-Heptaoxo-octadecanoyl-[acp] + 7 CO2 + 7 CoA (R06637, EC 2.3.1.-)
- Malonamoyl-CoA + 8 Malonyl-CoA + Acyl-carrier protein <=> 18-Carbamoyl-3,5,7,9,11,13,15,17-octaoxooctadecanoyl-[acp] + 8 CO2 + 9 CoA (R06641, EC 2.3.1.-)
- 10 Malonyl-CoA + Acyl-carrier protein <=> 3,5,7,9,11,13,15,17,19-Nonaoxo-eicosanoyl-[acp] + 10 CO2 + 10 CoA (R06643, EC 2.3.1.235, 2.3.1.-)
- Propanoyl-CoA + 9 Malonyl-CoA + Acyl-carrier protein <=> 3,5,7,9,11,13,15,17,19-Nonaoxo-henicosanoyl-[acp] + 9 CO2 + 9 CoA (R06644, EC 2.3.1.-)
- Butanoyl-CoA + 9 Malonyl-CoA + Acyl-carrier protein <=> 3,5,7,9,11,13,15,17,19-Nonaoxo-docosanoyl-[acp] + 9 CO2 + 9 CoA (R06645, EC 2.3.1.-)
- 9 Malonyl-CoA + 11 NADPH + 10 H+ + S-Adenosyl-L-methionine + Acyl-carrier protein <=> Dihydromonacolin L-[acyl-carrier protein] + 9 CoA + 9 CO2 + 11 NADP+ + S-Adenosyl-L-homocysteine + 6 H2O (R07251, EC 2.3.1.161)
- ATP + Acid + Acyl-carrier protein <=> AMP + Diphosphate + Acyl-[acyl-carrier protein] (R07325, EC 6.2.1.-)
- Hexadecanoyl-[acp] + Malonyl-[acyl-carrier protein] <=> 3-Oxostearoyl-[acp] + Acyl-carrier protein + CO2 (R07762, EC 2.3.1.179, 2.3.1.199)
- Octanoyl-[acp] + [Lipoyl-carrier protein]-L-lysine <=> [Protein]-N6-(octanoyl)-L-lysine + Acyl-carrier protein (R07766, EC 2.3.1.181)
- Lipoyl-[acp] + [Lipoyl-carrier protein]-L-lysine <=> Protein N6-(lipoyl)lysine + Acyl-carrier protein (R07769, EC 2.3.1.181)
- Octanoyl-[acp] + H2O <=> Acyl-carrier protein + Octanoic acid (R08157, EC 3.1.2.21)
- Decanoyl-[acp] + H2O <=> Acyl-carrier protein + Decanoic acid (R08158, EC 3.1.2.21)
- Tetradecanoyl-[acp] + H2O <=> Acyl-carrier protein + Tetradecanoic acid (R08159, EC 3.1.2.14)
- Hexadecenoyl-[acyl-carrier protein] + H2O <=> Acyl-carrier protein + (9Z)-Hexadecenoic acid (R08162, EC 3.1.2.14)
- Octadecanoyl-[acyl-carrier protein] + H2O <=> Acyl-carrier protein + Octadecanoic acid (R08163, EC 3.1.2.14)
- ATP + L-Glutamate + Acyl-carrier protein <=> ADP + Orthophosphate + gamma-L-Glutamyl-[acp] (R08905, EC 6.2.1.39)
- 4-(gamma-L-Glutamylamino)-(2S)-2-hydroxybutanoyl-[acp] + Ribostamycin <=> Acyl-carrier protein + gamma-L-Glutamyl-butirosin B (R08909, EC 2.3.2.19)
- Butyryl-[acp] + S-Adenosyl-L-methionine <=> Acyl-carrier protein + 5'-Methylthioadenosine + N-Butyryl-L-homoserine lactone (R08939, EC 2.3.1.184)
- Acyl-[acyl-carrier protein] + S-Adenosyl-L-methionine <=> Acyl-carrier protein + 5'-Methylthioadenosine + N-Acyl-L-homoserine lactone (R08940, EC 2.3.1.184)
- 8 Malonyl-CoA + Acyl-carrier protein <=> 3,5,7,9,11,13,15-Heptaoxo-hexadecanoyl-[acp] + 8 CO2 + 8 CoA (R09258, EC 2.3.1.-)
- 9,14-Decaketide intermediate 1 <=> Tetracenomycin F2 + Acyl-carrier protein (R09355)
- Acyl-[acyl-carrier protein] + sn-Glycerol 3-phosphate <=> 1-Acyl-sn-glycerol 3-phosphate + Acyl-carrier protein (R09380, EC 2.3.1.15)
- Acyl-[acyl-carrier protein] + 1-Acyl-sn-glycerol 3-phosphate <=> Acyl-carrier protein + Phosphatidate (R09381, EC 2.3.1.51)
- ATP + Acetate + Acyl-carrier protein <=> AMP + Diphosphate + Acetyl-[acyl-carrier protein] (R09475, EC 6.2.1.35)
- Long-chain aldehyde + Acyl-carrier protein + NAD+ <=> Long-chain acyl-[acyl-carrier protein] + NADH + H+ (R09484, EC 1.2.1.80)
- Long-chain aldehyde + Acyl-carrier protein + NADP+ <=> Long-chain acyl-[acyl-carrier protein] + NADPH + H+ (R09485, EC 1.2.1.80)
- Malonyl-[acp] methyl ester + Malonyl-[acyl-carrier protein] <=> 3-Ketoglutaryl-[acp] methyl ester + CO2 + Acyl-carrier protein (R10115, EC 2.3.1.179, 2.3.1.41)
- Glutaryl-[acp] methyl ester + Malonyl-[acyl-carrier protein] <=> 3-Ketopimeloyl-[acp] methyl ester + CO2 + Acyl-carrier protein (R10119, EC 2.3.1.179, 2.3.1.41)
- Pimeloyl-[acyl-carrier protein] + L-Alanine <=> 8-Amino-7-oxononanoate + Acyl-carrier protein + CO2 (R10124, EC 2.3.1.47)
- 7 Malonyl-CoA + Hexanoyl-[acp] <=> 7 CoA + Norsolorinic acid anthrone + Acyl-carrier protein + 7 CO2 + 2 H2O (R10239, EC 2.3.1.221)
- Hexadecanoyl-[acp] + CoA <=> Palmitoyl-CoA + Acyl-carrier protein (R10700, EC 2.3.1.86, 2.3.1.-)
- 2'-(5-Triphosphoribosyl)-3'-dephospho-CoA + Apo-[acyl-carrier protein] <=> Acyl-carrier protein + Diphosphate (R10706, EC 2.7.7.61, 2.7.7.66)
- Hexadecenoyl-[acyl-carrier protein] + KDO2-lipid IVA <=> (9Z)-Hexadec-9-enoyl-KDO2-lipid IV(A) + Acyl-carrier protein (R10906, EC 2.3.1.242)
- Monacolin J acid + (S)-2-Methylbutanoyl-[acp] <=> Lovastatin acid + Acyl-carrier protein (R11126, EC 2.3.1.238)
- Dihydromonacolin L-[acyl-carrier protein] + H2O <=> Acyl-carrier protein + Dihydromonacolin L acid (R11187, EC 3.1.2.31)
- Acetyl-CoA + 3 Malonyl-CoA + Acyl-carrier protein <=> Orsellinate-[acp] + 4 CoA + 3 CO2 + H2O (R11412, EC 2.3.1.-)
- 4-Deoxy-4-thio-alpha-D-digitoxosyl-calicheamicin T0 + 5-Iodo-2,3-dimethoxyorsellinate-[acp] <=> Calicheamicin PsAg + Acyl-carrier protein (R11419)
- 8 Malonyl-CoA + 7 NADPH + 7 H+ + Acyl-carrier protein <=> 3-Hydroxyhexadeca-4,6,8,10,12,14-hexaenoyl-[acp] + 8 CoA + 8 CO2 + 6 H2O + 7 NADP+ (R11435)
- 3-Hydroxyhexadeca-4,6,8,10,12,14-hexaenoyl-[acp] <=> 1,3,5,7,9,11,13-Pentadecaheptaene + CO2 + Acyl-carrier protein (R11436)
- 2 Malonyl-CoA + Acyl-carrier protein + 2 NADPH + 2 H+ + S-Adenosyl-L-methionine <=> (S)-2-Methylbutanoyl-[acp] + 2 CoA + 2 CO2 + 2 NADP+ + S-Adenosyl-L-homocysteine + H2O (R11445, EC 2.3.1.244)
- Eicosanoyl-CoA + 4 Methylmalonyl-CoA + 8 NADPH + 8 H+ + Acyl-carrier protein <=> C32-Mycocerosyl-[acp] + 5 CoA + 4 CO2 + 8 NADP+ + 4 H2O (R11450, EC 2.3.1.111)
- Stearoyl-CoA + 3 Methylmalonyl-CoA + 6 NADPH + 6 H+ + Acyl-carrier protein <=> C27-Mycolipanoyl-[acp] + 4 CoA + 3 CO2 + 6 NADP+ + 3 H2O (R11451, EC 2.3.1.252)
- Pyrrole-2-carbonyl-[pcp] + Acyl-carrier protein <=> Pyrrolyl-2-carboxyl-S-[acyl-carrier protein] + Peptidyl-carrier protein (R11665, EC 2.3.1.-)
- Pyrrolyl-2-carboxyl-S-[acyl-carrier protein] + Malonyl-CoA + L-Serine <=> 4-Hydroxy-2,2'-bipyrrole-5-methanol + CoA + Acyl-carrier protein + 2 CO2 + H2O (R11667)
- L-Ornithine + (3R)-3-Hydroxyacyl-[acyl-carrier protein] <=> Lyso-ornithine lipid + Acyl-carrier protein (R11801, EC 2.3.2.30)
- ATP + 4-Hydroxybenzoate + Acyl-carrier protein <=> AMP + Diphosphate + 4-Hydroxybenzoyl-[acp] (R11872, EC 6.2.1.50)
- 4-Hydroxybenzoyl-adenylate + Acyl-carrier protein <=> AMP + 4-Hydroxybenzoyl-[acp] (R11873, EC 6.2.1.50)
- ATP + 17-(4-Hydroxyphenyl)heptadecanoate + Acyl-carrier protein <=> AMP + Diphosphate + 17-(4-Hydroxyphenyl)heptadecanoyl-[acp] (R11922, EC 6.2.1.51)
- 17-(4-Hydroxyphenyl)heptadecanoyl adenylate + Acyl-carrier protein <=> AMP + 17-(4-Hydroxyphenyl)heptadecanoyl-[acp] (R11923, EC 6.2.1.51)
- ATP + 19-(4-Hydroxyphenyl)nonadecanoate + Acyl-carrier protein <=> AMP + Diphosphate + 19-(4-Hydroxyphenyl)nonadecanoyl-[acp] (R11924, EC 6.2.1.51)
- 19-(4-Hydroxyphenyl)nonadecanoyl adenylate + Acyl-carrier protein <=> AMP + 19-(4-Hydroxyphenyl)nonadecanoyl-[acp] (R11925, EC 6.2.1.51)
- Lyso-ornithine lipid + Acyl-[acyl-carrier protein] <=> Ornithine lipid + Acyl-carrier protein (R12086, EC 2.3.1.270)
- ATP + Medium-chain fatty acid + Acyl-carrier protein <=> AMP + Diphosphate + Medium-chain acyl-[acyl-carrier protein] (R12148, EC 6.2.1.47)
- Octadecanoyl-[acyl-carrier protein] + H. pylori KDO2-lipid IVA <=> Stearoyl-KDO2-lipid IVA + Acyl-carrier protein (R12193, EC 2.3.1.-)
- Tetradecanoyl-[acp] + Stearoyl-KDO2-lipid IVA <=> H. pylori KDO2-lipid A + Acyl-carrier protein (R12194, EC 2.3.1.-)
- Tetradecanoyl-[acp] + (9Z)-Hexadec-9-enoyl-KDO2-lipid IV(A) <=> Palmitoleoyl-myristoyl-KDO2-lipid A + Acyl-carrier protein (R12197, EC 2.3.1.243)
- Acyl-[acyl-carrier protein] + Orthophosphate <=> Acyl phosphate + Acyl-carrier protein (R12240, EC 2.3.1.274)
- Medium-chain 3-oxoacyl-[acyl-carrier protein] + Glycerone phosphate <=> 2-Oxo-3-(phosphooxy)propyl 3-oxoalkanoate + Acyl-carrier protein (R12289, EC 2.3.1.277)
- Long-chain acyl-[acyl-carrier protein] + H2O <=> Acyl-carrier protein + Long-chain fatty acid (R12329, EC 3.1.2.14, 3.1.2.21)
- Octanoyl-[acp] + Lipoyl-carrier protein E2 <=> [Lipoyl-carrier protein E2]-N6-octanoyl-L-lysine + Acyl-carrier protein (R12427, EC 2.3.1.181)
- Octanoyl-[acp] + Glycine cleavage system H <=> [Glycine cleavage system H]-N6-octanoyl-L-lysine + Acyl-carrier protein (R12428, EC 2.3.1.181)
- Octanoyl-[acp] + CoA <=> Octanoyl-CoA + Acyl-carrier protein (R12430, EC 2.3.1.-)
- ATP + 3-Amino-5-hydroxybenzoate + Acyl-carrier protein <=> 3-Amino-5-hydroxybenzoyl-[acyl-carrier protein] + AMP + Diphosphate (R12789, EC 6.2.1.74)
- (3R)-3-Hydroxyacyl-[acyl-carrier protein] + UDP-3-O-[(3R)-3-hydroxyacyl]-alpha-D-glucosamine <=> UDP-2-N,3-O-bis[(3R)-3-hydroxyacyl]-alpha-D-glucosamine + Acyl-carrier protein (R12803, EC 2.3.1.191)
- (3R)-3-Hydroxyacyl-[acyl-carrier protein] + UDP-N-acetyl-alpha-D-glucosamine <=> Acyl-carrier protein + UDP-3-O-[(3R)-3-hydroxyacyl]-N-acetyl-alpha-D-glucosamine (R12920, EC 2.3.1.129)
- (3R)-3-Hydroxyacyl-[acyl-carrier protein] + UDP-2-acetamido-3-amino-2,3-dideoxy-alpha-D-glucopyranose <=> Acyl-carrier protein + UDP-2-acetamido-2,3-dideoxy-3-{[(3R)-3-hydroxyacyl]amino}-alpha-D-glucopyranose (R12931, EC 2.3.1.305)
- (3R)-3-[(Carboxylmethyl)amino]fatty acid + Acyl-carrier protein <=> trans-2,3-Dehydroacyl-[acyl-carrier protein] + Glycine + H2O (R13038, EC 4.3.2.11)
- Acetyl-CoA + 5 Malonyl-CoA + Acyl-carrier protein <=> Dodecapentaenoyl-[acyl-carrier protein] (R13145, EC 2.3.1.-)
- Fumagillol + Dodecapentaenoyl-[acyl-carrier protein] <=> Prefumagillin + Acyl-carrier protein (R13146)
- Acetyl-[acyl-carrier protein] + 3-Oxoacyl-[acyl-carrier protein] <=> 3-Carboxymethyl-3-hydroxy-acyl-[acp] + Acyl-carrier protein (R13237, EC 2.3.3.22)
- Long-chain acyl-[acyl-carrier protein] + Malonyl-[acyl-carrier protein] <=> Long-chain 3-oxoacyl-[acyl-carrier protein] + CO2 + Acyl-carrier protein (R13258, EC 2.3.1.293)
- Very-long-chain acyl-[acyl-carrier protein] + Malonyl-[acyl-carrier protein] <=> Very-long-chain 3-oxoacyl-[acyl-carrier protein] + CO2 + Acyl-carrier protein (R13262, EC 2.3.1.293)
- Ultra-long-chain mono-unsaturated acyl-[acyl-carrier protein] + Malonyl-[acyl-carrier protein] <=> Ultra-long-chain mono-unsaturated 3-oxo-fatty acyl-[acyl-carrier protein] + CO2 + Acyl-carrier protein (R13266, EC 2.3.1.293)
- Ultra-long-chain di-unsaturated acyl-[acyl-carrier protein] + Malonyl-[acyl-carrier protein] <=> Ultra-long-chain di-unsaturated 3-oxo-fatty acyl-[acyl-carrier protein] + CO2 + Acyl-carrier protein (R13270, EC 2.3.1.294)
- ATP + Meromycolic acid + Acyl-carrier protein <=> AMP + Diphosphate + Meromycoloyl-[acp Pks13] (R13274, EC 6.2.1.-)
- Meromycoloyl-[acp] + Very-long-chain alpha-carboxyacyl-CoA + alpha,alpha-Trehalose <=> Trehalose mycolic-beta-ketoester + CoA + CO2 + Acyl-carrier protein (R13275)
- 3-Oxoacyl-[acyl-carrier protein] + Glycerone phosphate <=> (4-Alkanoyl-5-oxo-2,5-dihydrofuran-3-yl)methyl phosphate + H2O + Acyl-carrier protein (R13418, EC 2.3.1.277)
- 11-Methyldodecanoyl-[acp] + L-Phenylalanine <=> Acyl-carrier protein + N-(11-Methyldodecanoyl)-L-phenylalanine (R13432, EC 2.3.1.327)
- 2 (3R)-3-Isocyanobutanoyl-[acyl-carrier protein] + L-Lysyl-[L-lysyl-carrier protein] + 2 NADPH <=> (3R)-N-[(2S)-1-Hydroxy-6-[(3R)-3-isocyanobutanamido]hexan-2-yl]-3-isocyanobutanamide + [L-Lysyl-carrier protein] + 2 Acyl-carrier protein + 2 NADP+ (R13508, EC 2.3.1.329)
- D-Xylulose 5-phosphate + Acyl-carrier protein + Enzyme N6-(lipoyl)lysine <=> D-Glyceraldehyde 3-phosphate + Glycolyl-[acp] + [Protein]-N6-[(R)-dihydrolipoyl]-L-lysine (R13512, EC 2.3.1.330)
- [Lipoyl-carrier protein]-N6-[glycolyl-(R)-dihydrolipoyl]-L-lysine + Acyl-carrier protein <=> Glycolyl-[acp] + [Protein]-N6-[(R)-dihydrolipoyl]-L-lysine (R13514, EC 2.3.1.330)

Pathways:
- Fatty acid biosynthesis (map00061)
- Fatty acid degradation (map00071)
- Mycolic acid biosynthesis (map00074)
- Neomycin, kanamycin and gentamicin biosynthesis (map00524)
- Lipopolysaccharide biosynthesis (map00540)
- Pantothenate and CoA biosynthesis (map00770)
- Metabolic pathways (map01100)
- Biosynthesis of secondary metabolites (map01110)
- Fatty acid metabolism (map01212)

Modules:
- Meromycolic acid biosynthesis, initiation and elongation FAS II (KasA) (M00885)
- Meromycolic acid biosynthesis, initiation and elongation FAS II (KasA and KasB) (M00886)

Comment:
- Generic compound in reaction hierarchy
- R = 4'-phosphopantetheine or 2'-(5-phosphoribosyl)-3'-dephospho-CoA group attached to protein serine
- Including peptidyl-carrier proteins and ACP domains of enzymes

Cross-references:
- PubChem: 3528
- ChEBI: 18359
